Organisms with evidence: Hordeum vulgare, Hordeum vulgare subsp. vulgare
Source: MetaCyc
The source copy stores no step order; order and directions below are inferred from shared metabolites.

Reactions in order:
1. L-leucine + oxygen + a reduced [NADPH-hemoprotein reductase] => N-hydroxy-L-leucine + an oxidized [NADPH-hemoprotein reductase] + H+ + H2O
   enzyme: leucine n-monooxygenase / decarboxylase [Hordeum vulgare], encoded by CYP79A8
   enzyme: leucine n-monooxygenase / decarboxylase [Hordeum vulgare subsp. vulgare], encoded by CYP79A12
2. N-hydroxy-L-leucine + oxygen + a reduced [NADPH-hemoprotein reductase] => N,N-dihydroxy-L-leucine + an oxidized [NADPH-hemoprotein reductase] + H2O
   enzyme: leucine n-monooxygenase / decarboxylase [Hordeum vulgare], encoded by CYP79A8
   enzyme: leucine n-monooxygenase / decarboxylase [Hordeum vulgare subsp. vulgare], encoded by CYP79A12
3. N,N-dihydroxy-L-leucine + H+ => (E)-3-methylbutanal oxime + CO2 + H2O
   enzyme: leucine n-monooxygenase / decarboxylase [Hordeum vulgare], encoded by CYP79A8
   enzyme: leucine n-monooxygenase / decarboxylase [Hordeum vulgare subsp. vulgare], encoded by CYP79A12
4. (E)-3-methylbutanal oxime => (Z)-3-methylbutanal oxime
   enzyme: 3-methylbutanal oxime isomerase, gene not recorded
   enzyme: 3-methylbutanal isomerase, gene not recorded (protein HORVU1Hr1G007830)
   enzyme: 3-methylbutanal oxime isomerase [Hordeum vulgare subsp. vulgare], encoded by CYP71U5, CYP71L1, CYP71C113
5. (Z)-3-methylbutanal oxime => isovaleronitrile + H2O
   enzyme: (Z)-3-methylbutanal oxime dehydratase, gene not recorded
   enzyme: (Z)-3-methylbutanal oxime dehydratase [Hordeum vulgare subsp. vulgare], encoded by CYP71U5, CYP71L1, CYP71C113
6. isovaleronitrile + a reduced [NADPH-hemoprotein reductase] + oxygen => 3-hydroxy-3-methylbutanenitrile + an oxidized [NADPH-hemoprotein reductase] + H2O
   enzyme: isovaleronitrile monooxygenase, gene not recorded
   enzyme: isovaleronitrile monooxygenase [Hordeum vulgare subsp. vulgare], encoded by CYP71U5, CYP71L1
7. 3-hydroxy-3-methylbutanenitrile => 3-methyl-2-butenenitrile + H2O
   enzyme: 3-hydroxy-3-methylbutanenitrile dehydratase, gene not recorded
   enzyme: 3-methylbutanal oxime monooxygenase [Hordeum vulgare subsp. vulgare], encoded by CYP71C113, CYP71L1
8. 3-methyl-2-butenenitrile + a reduced [NADPH-hemoprotein reductase] + oxygen => (Z)-4-hydroxy-3-methylbut-2-enenitrile + an oxidized [NADPH-hemoprotein reductase] + H2O
   enzyme: 3-methyl-2-butenenitrile monooxygenase, gene not recorded (protein HORVU1Hr1G007830)
   enzyme: 3-methylbutanal oxime monooxygenase [Hordeum vulgare subsp. vulgare], encoded by CYP71L1, CYP71C113
9. (Z)-4-hydroxy-3-methylbut-2-enenitrile + a reduced [NADPH-hemoprotein reductase] + oxygen => 4-hydroxy-3-(hydroxymethyl)-2-butenenitrile + an oxidized [NADPH-hemoprotein reductase] + H2O
   enzyme: (Z)-4-hydroxy-3-methylbut-2-enenitrile monooxygenase, gene not recorded
   enzyme: 3-methylbutanal oxime monooxygenase [Hordeum vulgare subsp. vulgare], encoded by CYP71C113, CYP71L1
10. UDP-α-D-glucose + 4-hydroxy-3-(hydroxymethyl)-2-butenenitrile => sutherlandin + UDP + H+ (EC 2.4.1.-)
   enzyme: 4-hydroxy-3-(hydroxymethyl)-2-butenenitrile glucosyltransferase, gene not recorded (protein HORVU1Hr1G007810)
   enzyme: 4-hydroxy-3-(hydroxymethyl)-2-butenenitrile glucosyltransferase [Hordeum vulgare subsp. vulgare], encoded by UGT85F22
11. UDP-α-D-glucose + (Z)-4-hydroxy-3-methylbut-2-enenitrile => osmaronin + UDP + H+ (EC 2.4.1.M51)
   enzyme: (Z)-4-hydroxy-3-methylbut-2-enenitrile glucosyltransferase, gene not recorded (protein HORVU1Hr1G007810)
   enzyme: (Z)-4-hydroxy-3-methylbut-2-enenitrile glucosyltransferase [Hordeum vulgare subsp. vulgare], encoded by UGT85F22
   follows step 8
12. isovaleronitrile + a reduced [NADPH-hemoprotein reductase] + oxygen => (R)-2-hydroxy-3-methybutanenitrile + an oxidized [NADPH-hemoprotein reductase] + H2O
   enzyme: isovaleronitrile monooxygenase, gene not recorded (protein HORVU1Hr1G007830)
   enzyme: 3-methylbutanal oxime monooxygenase [Hordeum vulgare subsp. vulgare], encoded by CYP71L1, CYP71C113
   follows step 5
13. UDP-α-D-glucose + (R)-2-hydroxy-3-methybutanenitrile => epiheterodendrin + UDP + H+ (EC 2.4.1.M50)
   enzyme: (R)-2-hydroxy-3-methylbutanenitrile glucosyltransferase, gene not recorded (protein HORVU1Hr1G007720)
   enzyme: (R)-2-hydroxy-3-methylbutanenitrile glucosyltransferase [Hordeum vulgare subsp. vulgare], encoded by HORVU1Hr1G007720, UGT85F22
14. isovaleronitrile + a reduced [NADPH-hemoprotein reductase] + oxygen => (S)-4-hydroxy-3-methylbutanenitrile + an oxidized [NADPH-hemoprotein reductase] + H2O
   enzyme: isovaleronitrile monooxygenase, gene not recorded (protein HORVU1Hr1G007830)
   enzyme: 3-methylbutanal oxime monooxygenase [Hordeum vulgare subsp. vulgare], encoded by CYP71C113, CYP71L1
   follows step 5
15. UDP-α-D-glucose + (S)-4-hydroxy-3-methylbutanenitrile => dihydroosmaronin + UDP + H+ (EC 2.4.1.M52)
   enzyme: (S)-4-hydroxy-3-methylbutanenitrile glucosyltransferase, gene not recorded (protein HORVU1Hr1G007720)
   enzyme: (S)-4-hydroxy-3-methylbutanenitrile glucosyltransferase [Hordeum vulgare subsp. vulgare], encoded by UGT85F22, HORVU1Hr1G007720
16. UDP-α-D-glucose + 3-hydroxy-3-methylbutanenitrile => epidermin + UDP + H+ (EC 2.4.1.M53)
   enzyme: 3-hydroxy-3-methylbutanenitrile glucosyltransferase, gene not recorded (protein HORVU1Hr1G007810)
   enzyme: 3-hydroxy-3-methylbutanenitrile glucosyltransferase [Hordeum vulgare subsp. vulgare], encoded by UGT85F22
   follows step 6

Genes (7): CYP79A8, CYP79A12, CYP71U5, CYP71L1, CYP71C113, UGT85F22, HORVU1Hr1G007720

Pathway name: leucine-derived hydroxynitrile glucoside biosynthesis

Identifier: PWY-8081
Pathway class: Cyanogenic Glucoside Biosynthesis
Expected taxonomic range: Mesangiospermae
